Reaction class: C1a-C1a:C1z+*-*+C2c:*-*; C1x-C1b:C1y+*-*+C2c:C1x-C1b; C1x-C1b:C1z+*-*+O2b:C1y-C2b; C1y-C2b:C1x-*:C1x+C1z-C1b+C2c; C1y-C2c:*-*:C1a+C1x+C1z-C1a+C1b+C2b; C1z-C2b:C1x+C2y-*+*:C1x+C1y-C1b+C2c; C1z-C2c:C1a+C2y+*-*+*+C1b:C1a+C1y-C1a+C2b; C2y-C2b:C1z-*:C1x+C2y-C1b+C2c; C2y-C2c:C1z+*-*+C1a:C1a+C2y-C1a+C2b
KEGG reaction class RC01833 (atom-type changes at the reaction centre, the different atoms and the matched atoms)

Substrate-product pairs
* trans,trans-Farnesyl diphosphate / (+)-epi-Isozizaene

Reactions
* trans,trans-Farnesyl diphosphate <=> (+)-epi-Isozizaene + Diphosphate (R07830)

Pathways
* Sesquiterpenoid and triterpenoid biosynthesis (rn00909)
* Biosynthesis of secondary metabolites (rn01110)

Orthologs
* epi-isozizaene synthase [EC:4.2.3.37] (K10156)
